Bethanechol
KEGG drug group DG00991

## Class
Neuropsychiatric agent
DG01490  Muscarinic cholinergic receptor agonist
DG01719  Parasympathomimetic agent

## Members
C06850  Bethanechol
D01000  Bethanechol chloride (JP19/USP)  <JP/US>

## Comment
ATC code: N07AB02
